Organism: Escherichia coli K-12 MG1655
EC: 2.7.2.1
Location: Cytoplasm
General function: Involved in kinase activity
Specific function: Involved in the activation of acetate to acetyl CoA and the secretion of acetate. During anaerobic growth of the organism, this enzyme is also involved in the synthesis of most of the ATP formed catabolically

Reactions:
Adenosine diphosphate + propanoyl phosphate + ADP + Propanoyl phosphate => Adenosine triphosphate + Propionic acid

Metabolites:
Acetic acid; Acetylphosphate; Adenosine triphosphate; ADP; Propanoyl phosphate; Propionic acid

Gene Ontology:
Component: cell part; intracellular
Function: catalytic activity; kinase activity; phosphotransferase activity, carboxyl group as acceptor; transferase activity; transferase activity, transferring phosphorus-containing groups
Process: cellular metabolic process; metabolic process; organic acid metabolic process; phosphate metabolic process; phosphorus metabolic process; phosphorylation

References:
PMID 9278503, PMID 16738553, PMID 7883769, PMID 2536666, PMID 9205837

Protein: Acetate kinase (ackA, b2296, UniProt P0A6A3); also called Acetokinase